Complex: CTNNB1-FERMT2-YBX1 complex
Species: Homo sapiens
Database: CORUM
Functions: nucleus; cytoplasm; regulation of DNA-templated transcription; positive regulation of ERBB signaling pathway
Disease: High Kindlin-2 (FERMT2) expression is correlated with high tumor grade and poor prognosis in glioma patients.
Cell line: U-87 MG cells
Purification: coimmunoprecipitation; confocal microscopy
Reference: PMID 27713156

Subunits (3):
- CTNNB1 (catenin beta 1): Catenin beta-1
- FERMT2 (FERM domain containing kindlin 2): Fermitin family homolog 2
- YBX1 (Y-box binding protein 1): Y-box-binding protein 1
